Possible Homo sapiens genes, matched automatically to the figure's text: KCNMA1, SMAD3, TGFBI, TGFBR1, JAK2, STAT3

Caption: Schematic diagram showing that upregulation of large-conductance and Ca2+-activated K+ (BK) channel activity in activated hepatic stellate cells (HSCs) exerts an antifibrotic effect through suppressing of the profibrotic TGFβ1 signaling pathway.
Paper: Activation of BK Channels Prevents Hepatic Stellate Cell Activation and Liver Fibrosis Through the Suppression of TGFβ1/SMAD3 and JAK/STAT3 Profibrotic Signaling Pathways. Linli Yang, et al. Front Pharmacol. 2020;11:165. PMC7068464, F7
Pathway figure: Schematic diagram showing that upregulation of large-conductance and Ca2+-activated K+ (BK) channel activity in activated hepatic stellate cells (HSCs) exerts an antifibrotic effect through suppressing of the profibrotic TGFB1 signaling pathway
